MNXR166508: angelicin synthase

Reaction: reduced [NADPH--hemoprotein reductase] + O2 + (S)-columbianetin = oxidized [NADPH--hemoprotein reductase] + angelicin + acetone + 2 H2O
Not balanced or not checked.
Compounds:
- reduced [NADPH--hemoprotein reductase] (MNXM1090405; rheaG:11964)
- O2 (MNXM735438; chebi:15379), O2, charge 0, SMILES O=O
- (S)-columbianetin (MNXM735874; chebi:437678), C14H14O4, charge 0, SMILES CC(C)(O)[C@@H]1CC2=C(C=CC3=C2OC(=O)C=C3)O1
- oxidized [NADPH--hemoprotein reductase] (MNXM1090406; rheaG:11965)
- angelicin (MNXM3913; chebi:28928), C11H6O3, charge 0, SMILES O=C1C=CC2=CC=C3OC=CC3=C2O1
- acetone (MNXM398; chebi:15347), C3H6O, charge 0, SMILES CC(C)=O
- H2O (WATER; mnx:WATER), H2O, charge 0, SMILES [H]O[H]
EC numbers: 1.14.14.148 (angelicin synthase)

The same reaction in each source database:
- Rhea 27481: (S)-columbianetin + reduced [NADPH--hemoprotein reductase] + O2 = angelicin + acetone + oxidized [NADPH--hemoprotein reductase] + 2 H2O + H(+)
